A drug

Efficacy:
  Smoking cessation adjunct

Pathways of the targets:
  Neuroactive ligand-receptor interaction (hsa04080)
  Cholinergic synapse (hsa04725)
  Nicotine addiction (hsa05033)

Metabolism:
  Enzyme: CYP2A6

Interactions:
  CYP induction: CYP1A2

Class:
  Neuropsychiatric agent
  DG01715  Drugs for nicotine dependence
  Metabolizing enzyme substrate
  DG01638  CYP2A6 substrate
  Metabolizing enzyme inducer
  DG01637  CYP1A2 inducer

The drug described above: Nicotine polacrilex (USP)
KEGG drug D05157
Also called: Nicorette (TN)

Classification:
  Anatomical Therapeutic Chemical (ATC) classification > N NERVOUS SYSTEM > N07 OTHER NERVOUS SYSTEM DRUGS > N07B DRUGS USED IN ADDICTIVE DISORDERS > N07BA Drugs used in nicotine dependence > N07BA01 Nicotine
  USP drug classification > Anti-Addiction/Substance Abuse Treatment Agents > Smoking Cessation Agents > Nicotine
  Drug groups > Neuropsychiatric agent > DG01715  Drugs for nicotine dependence > DG00994  Nicotine
  Drug groups > Metabolizing enzyme substrate > DG01638  CYP2A6 substrate > DG00994  Nicotine
  Drug groups > Metabolizing enzyme inducer > DG01637  CYP1A2 inducer > DG00994  Nicotine
  Target-based classification of drugs > Ion channels > Ligand-gated ion channels > Acetylcholine (nicotinic) > CHRN
  Drug metabolizing enzymes and transporters [br08309.html] > Drug metabolizing enzymes
  Rx-to-OTC switch list in the USA [br08315.html]

Comment:
  ATC code: N07BA01
  Chemical structure group: DG00994
  Product (DG00994): D03365<JP/US>

Cross-references:
  CAS: 96055-45-7
  PubChem: 47206881
